ADA2 (Homo sapiens): relations recorded in Comparative Toxicogenomics Database
Pathway Commons computed the links between genes from records about chemicals. Many just mean that two genes share a chemical or a treatment in the cited papers.

ADA2 has its expression controlled by NOG [PMID 27188386].
ADA2 is affected by 2,2',5,5'-tetrachlorobiphenyl [PMID 36804509]; Aflatoxin B2 alpha [PMID 30157460]; Arsenic [PMID 25304211]; N-methyl-4-phenylpyridinium [PMID 24810058]; acrylamide [PMID 32763439]; aflatoxin B1 [PMID 27153756, 30157460]; all-trans-retinoic acid [PMID 21934132, 33167477]; amiodarone [PMID 19774075]; benzo[a]pyrene [PMID 27901495, 30157460]; benzo[e]pyrene [PMID 30157460]; dorsomorphin [PMID 27188386]; doxorubicin [PMID 29803840]; entinostat [PMID 27188386]; fenfluramine [PMID 22140631]; isotretinoin [PMID 20436886]; methapyrilene [PMID 30157460]; methylmercury chloride [PMID 28001369]; nickel atom [PMID 25583101]; phenylmercury acetate [PMID 26272509, 27188386]; thimerosal [PMID 27188386]; trichostatin A [PMID 24935251, 27188386]; triclosan [PMID 30510588]; valproic acid [PMID 23179753, 24383497, 24935251, 25192806, 25979313, 26272509 and 3 more]; vorinostat [PMID 27188386].